Compound: 8beta-Hydroxygermacrene A acid
KEGG compound C22049
Also called: 8beta-Hydroxygermacra-1(10),4,11(13)-trien-12-oate

## Properties
Formula: C15H22O3
Exact mass: 250.1569
Mol weight: 250.33

## Reactions
Germacrene A acid + [Reduced NADPH---hemoprotein reductase] + Oxygen <=> 8beta-Hydroxygermacrene A acid + [Oxidized NADPH---hemoprotein reductase] + H2O (R12266, EC 1.14.14.168)
8beta-Hydroxygermacrene A acid + [Reduced NADPH---hemoprotein reductase] + Oxygen <=> 6alpha,8beta-Dihydroxygermacra-1(10),4,11(13)-trien-12-oate + [Oxidized NADPH---hemoprotein reductase] + H2O (R12267, EC 1.14.14.169)
8beta-Hydroxygermacrene A acid + [Reduced NADPH---hemoprotein reductase] + Oxygen <=> Eupatolide + [Oxidized NADPH---hemoprotein reductase] + 2 H2O (R12270, EC 1.14.14.169)

## Classification
Lipids > PR  Prenol lipids > PR01 Isoprenoids > PR0103 C15 isoprenoids (sesquiterpenes) > PR010309 Germacrane sesquiterpenoids

## Cross-references
PubChem: 384585109
ChEBI: 182506
